CALCB: pathway-derived functional interactions
Reactome functional interaction network. Organism: Homo sapiens.

- CALCB is acted on by [catalysis, same complex, shared input] GNAS, GNB1, GNG2.
- CALCB is acted on by [catalysis, shared input] ADORA2B.
- CALCB is functionally linked, without direction, to [same complex, shared input] CALCRL, RAMP1.